Relations of Homo sapiens INSL4 in Comparative Toxicogenomics Database, through Pathway Commons
Pathway Commons computed the links between genes from records about chemicals. Many just mean that two genes share a chemical or a treatment in the cited papers.

INSL4 has its expression controlled by NAT10 [PMID 35877022].
INSL4 is affected by N(alpha)-methyl-L-tryptophan [PMID 31054353]; Vanadium [PMID 19000753]; atrazine [PMID 18461179]; benzo[a]pyrene [PMID 22178795, 22316170]; beta-naphthoflavone [PMID 19737606, 32858204]; cisplatin [PMID 27392435]; cobalt dichloride [PMID 19376846]; propanal [PMID 26079696]; silicon dioxide [PMID 25895662]; sodium arsenite [PMID 29301061]; sulforaphane [PMID 31838189]; valproic acid [PMID 29154799].